Reaction: acetate + Xylan = Acetylxylan + H2O
Not balanced or not checked.
Compounds:
- acetate (MNXM26; chebi:30089), C2H3O2, charge -1, SMILES CC(=O)[O-]
- Xylan (MNXM9242; seedM:cpd11732), C10H15O8*5, charge 0, SMILES [*]O[C@@H]1OC[C@@H]([*])[C@H](O)[C@H]1O.[*]O[C@@H]1OC[C@@H]([*])[C@H](O[*])[C@H]1O
- Acetylxylan (MNXM740612; seedM:cpd22295), C24H28O25*2, charge -4, SMILES [*]O[C@@H]1OC[C@@H](O[C@@H]2OC[C@@H](O[C@@H]3OC[C@@H](O[C@@H]4OC[C@@H](O[*])[C@H](OC(=O)[O-])[C@H]4OC(=O)[O-])[C@H](O)[C@H]3O)[C@H](OC(=O)[O-])[C@H]2O)[C@H](O)[C@H]1OC(=O)[O-]
- H2O (WATER; mnx:WATER), H2O, charge 0, SMILES [H]O[H]

The same reaction in each source database:
- ModelSEED: H2O + Acetylxylan = Acetate + Xylans

Names: acetylxylan esterase; 3.1.1.72-RXN.c
EC numbers: 3.1.1.72 (acetylxylan esterase)
Source identifiers: ModelSEED rxn17778
MetaNetX MNXR174235
